Reaction: GTP + beta-L-fucose 1-phosphate + 3 H(+) = diphosphate + GDP-L-fucose
Mass and charge balanced.

The same reaction in each source database:
- BiGG: GDP-L-fucose + Diphosphate = GTP C10H12N5O14P3 + H+ + L-Fucose 1-phosphate
- SABIO-RK: GTP + L-Fucose 1-phosphate = Diphosphate + GDP-L-fucose
- ModelSEED: GTP + L-Fucose 1-phosphate = PPi + GUANOSINE_DIPHOSPHATE_FUCOSE
- VMH: h + GTP + L-Fucose 1-phosphate => Diphosphate + GDP-L-fucose(2-)

Names: Fucose-1-phosphate guanylyltransferase; GDP fucose pyrophosphorylase; 2.7.7.30-RXN.c; GDP-L-fucose pyrophosphorylase; GDP-fucose pyrophosphorylase; GTP:L-fucose-1-phosphate guanylyltransferase; GTP:beta-L-fucose-1-phosphate guanylyltransferase; fucose-1-phosphate guanylyltransferase; guanosine diphosphate L-fucose pyrophosphorylase
EC numbers: 2.7.7.30 (fucose-1-phosphate guanylyltransferase)
Source identifiers: BiGG F1PGT, SABIO-RK 2000, ModelSEED rxn17707, VMH F1PGT
MetaNetX MNXR198189
